Role of Notch signaling in modulating ferroptosis and its contribution to cataract formation
JAG1/Notch Pathway Inhibition Induces Ferroptosis and Promotes Cataractogenesis. Yan Ni, et al. Int J Mol Sci. 2025 Jan;26(1). PMC11719987, F6

Schematic diagram of the role of Notch signaling in modulating ferroptosis and its contribution to cataract formation. In aging and oxidative stress conditions, downregulation of Notch signaling results in the suppression of the Nrf2/GPX4 antioxidant system. This suppression leads to increased cellular lipid peroxidation, elevated ROS levels, and iron accumulation, which promote ferroptosis in lens epithelial cells (LECs). Ferroptosis, as a manifestation of impaired antioxidant defense, accelerates cataractogenesis. Conversely, activation of the Notch pathway by JAG1 upregulates the Nrf2/GPX4 axis and enhances the expression of the ferroptosis-inhibiting gene SLC7A11, thereby protecting LECs from ferroptosis and mitigating cataract progression. This pathway underscores the critical role of Notch signaling in regulating oxidative stress and ferroptosis in the context of age-related cataracts. Created by Figdraw

Automatic matches of the figure's words to Homo sapiens gene names (unchecked): FTH1, GPX4, SLC7A11, JAG1
